Peptidoglycan biosynthesis in Haemophilus influenzae (strain 86-028NP)

Class: Cell wall biogenesis

Member: D-alanine--D-alanine ligase, gene ddl (NTHI1308), UniProt Q4QLF6, EC 6.3.2.4
  2 D-alanine + ATP = D-alanyl-D-alanine + ADP + phosphate + H(+) [RHEA:11224]
  Cofactors: Mg(2+), Mn(2+)
  Location: Cytoplasm
  Evidence for the pathway: by sequence model
Member: Phospho-N-acetylmuramoyl-pentapeptide-transferase, gene mraY (NTHI1302), UniProt Q4QLG1, EC 2.7.8.13
  UDP-N-acetyl-alpha-D-muramoyl-L-alanyl-gamma-D-glutamyl-meso-2,6-diaminopimeloyl-D-alanyl-D-alanine + di-trans,octa-cis-undecaprenyl phosphate = di-trans,octa-cis-undecaprenyl diphospho-N-acetyl-alpha-D-muramoyl-L-alanyl-D-glutamyl-meso-2,6-diaminopimeloyl-D-alanyl-D-alanine + UMP [RHEA:28386]
  Cofactors: Mg(2+)
  Location: Cell inner membrane; Multi-pass membrane protein
  Evidence for the pathway: by sequence model
Member: UDP-N-acetylglucosamine 1-carboxyvinyltransferase, gene murA (NTHI1244), UniProt Q4QLK7, EC 2.5.1.7
  phosphoenolpyruvate + UDP-N-acetyl-alpha-D-glucosamine = UDP-N-acetyl-3-O-(1-carboxyvinyl)-alpha-D-glucosamine + phosphate [RHEA:18681]
  Location: Cytoplasm
  Function: Cell wall formation. Adds enolpyruvyl to UDP-N-acetylglucosamine.
  Evidence for the pathway: by sequence model
Member: UDP-N-acetylenolpyruvoylglucosamine reductase, gene murB (NTHI0375), UniProt Q4QNS0, EC 1.3.1.98
  UDP-N-acetyl-alpha-D-muramate + NADP(+) = UDP-N-acetyl-3-O-(1-carboxyvinyl)-alpha-D-glucosamine + NADPH + H(+) [RHEA:12248]
  Cofactors: FAD
  Location: Cytoplasm
  Function: Cell wall formation.
  Evidence for the pathway: by sequence model
Member: UDP-N-acetylmuramate--L-alanine ligase, gene murC (NTHI1307), UniProt Q4QLF7, EC 6.3.2.8
  UDP-N-acetyl-alpha-D-muramate + L-alanine + ATP = UDP-N-acetyl-alpha-D-muramoyl-L-alanine + ADP + phosphate + H(+) [RHEA:23372]
  Location: Cytoplasm
  Function: Cell wall formation.
  Evidence for the pathway: by sequence model
Member: UDP-N-acetylmuramoylalanine--D-glutamate ligase, gene murD (NTHI1303), UniProt Q4QLG0, EC 6.3.2.9
  UDP-N-acetyl-alpha-D-muramoyl-L-alanine + D-glutamate + ATP = UDP-N-acetyl-alpha-D-muramoyl-L-alanyl-D-glutamate + ADP + phosphate + H(+) [RHEA:16429]
  Location: Cytoplasm
  Function: Cell wall formation. Catalyzes the addition of glutamate to the nucleotide precursor UDP-N-acetylmuramoyl-L-alanine (UMA).
  Evidence for the pathway: by sequence model
Member: UDP-N-acetylmuramoyl-L-alanyl-D-glutamate--2,6-diaminopimelate ligase, gene murE (NTHI1300), UniProt Q4QLG3, EC 6.3.2.13
  UDP-N-acetyl-alpha-D-muramoyl-L-alanyl-D-glutamate + meso-2,6-diaminopimelate + ATP = UDP-N-acetyl-alpha-D-muramoyl-L-alanyl-gamma-D-glutamyl-meso-2,6-diaminopimelate + ADP + phosphate + H(+) [RHEA:23676]
  Cofactors: Mg(2+)
  Location: Cytoplasm
  Evidence for the pathway: by sequence model
Member: UDP-N-acetylglucosamine--N-acetylmuramyl-(pentapeptide) pyrophosphoryl-undecaprenol N-acetylglucosamine transferase, gene murG (NTHI1305), UniProt Q4QLF8, EC 2.4.1.227
  di-trans,octa-cis-undecaprenyl diphospho-N-acetyl-alpha-D-muramoyl-L-alanyl-D-glutamyl-meso-2,6-diaminopimeloyl-D-alanyl-D-alanine + UDP-N-acetyl-alpha-D-glucosamine = di-trans,octa-cis-undecaprenyl diphospho-[N-acetyl-alpha-D-glucosaminyl-(1->4)]-N-acetyl-alpha-D-muramoyl-L-alanyl-D-glutamyl-meso-2,6-diaminopimeloyl-D-alanyl-D-alanine + UDP + H(+) [RHEA:31227]
  Location: Cell inner membrane; Peripheral membrane protein; Cytoplasmic side
  Function: Cell wall formation. Catalyzes the transfer of a GlcNAc subunit on undecaprenyl-pyrophosphoryl-MurNAc-pentapeptide (lipid intermediate I) to form undecaprenyl-pyrophosphoryl-MurNAc-(pentapeptide)GlcNAc (lipid intermediate II).
  Evidence for the pathway: by sequence model
Member: Glutamate racemase, gene murI (NTHI2050), UniProt Q4QJK7, EC 5.1.1.3
  L-glutamate = D-glutamate [RHEA:12813]
  Evidence for the pathway: by sequence model
